SIX5 (SIX homeobox 5)
Signalling relations curated in SPIKE. Organism: Homo sapiens.

Member of: SIX homeobox (family)
Interacts with: SRF (IP) [PMID 16713569]; ATXN1 (IP) [PMID 16713569]; EYA3 (IP) [PMID 16713569]